SPG11 (Homo sapiens): relations recorded in Comparative Toxicogenomics Database

SPG11 is affected by (-)-epigallocatechin 3-gallate [PMID 22079256]; 2-methylcholine [PMID 21179406]; FR900359 [PMID 37730182]; Resveratrol [PMID 23557933]; acrolein [PMID 32699268]; aflatoxin B1 [PMID 27153756]; all-trans-retinoic acid [PMID 33167477]; alpha-pinene [PMID 32699268]; benzo[a]pyrene [PMID 27901495]; butanal [PMID 26079696]; chromium(6+) [PMID 30690063]; copper(II) sulfate [PMID 19549813]; lead(0) [PMID 28903495]; methotrexate [PMID 24449571]; methyl methanesulfonate [PMID 23649840]; ozone [PMID 32699268]; paracetamol [PMID 21420995, 33387578]; potassium chromate [PMID 22079256, 22714537]; sodium arsenite [PMID 28595984]; sunitinib [PMID 31533062]; urethane [PMID 28818685]; volatile organic compound [PMID 32699268].